globotriaosylceramide
Homo sapiens, Comparative Toxicogenomics Database, MeSH C018549

Interactions in context:
- ABCB1 protein results in increased chemical synthesis of globotriaosylceramide (PMID 14662772)
- Cyclosporine inhibits the reaction [ABCB1 protein results in increased chemical synthesis of globotriaosylceramide] (PMID 14662772)
- Ketoconazole inhibits the reaction [ABCB1 protein results in increased chemical synthesis of globotriaosylceramide] (PMID 14662772)
- Curcumin inhibits the reaction [IL1B protein promotes the reaction [Shiga Toxin binds to globotriaosylceramide]] (PMID 16819191)
- IL1B protein promotes the reaction [Shiga Toxin binds to globotriaosylceramide] (PMID 16819191)
- TNF protein promotes the reaction [IL1B protein promotes the reaction [Shiga Toxin binds to globotriaosylceramide]] (PMID 16819191)
- Curcumin inhibits the reaction [TNF protein promotes the reaction [Shiga Toxin binds to globotriaosylceramide]] (PMID 16819191)
- TNF protein promotes the reaction [Shiga Toxin binds to globotriaosylceramide] (PMID 16819191)

Effects on cell and tissue processes:
- [Cyclosporine results in decreased glycosphingolipid biosynthetic process] which results in decreased abundance of globotriaosylceramide, in Astrocytes, Cell Line, Tumor (PMID 14662772)
- [Cyclosporine results in decreased glycosphingolipid biosynthetic process] which results in decreased abundance of globotriaosylceramide, in Larynx, Epithelial Cells, Cell Line, Tumor (PMID 14662772)
- [Cyclosporine results in decreased glycosphingolipid biosynthetic process] which results in decreased abundance of globotriaosylceramide, in Meninges, Cell Line, Tumor (PMID 14662772)
- [Cyclosporine results in decreased glycosphingolipid biosynthetic process] which results in decreased abundance of globotriaosylceramide, in B-Lymphocytes, Cell Line, Tumor (PMID 14662772)
- [Cyclosporine results in decreased glycosphingolipid biosynthetic process] which results in decreased abundance of globotriaosylceramide, in Ovary, Cell Line, Tumor (PMID 14662772)
- [Cyclosporine results in decreased glycosphingolipid biosynthetic process] which results in decreased abundance of globotriaosylceramide, in Urinary Bladder, Cell Line, Tumor (PMID 14662772)
- [Ketoconazole results in decreased glycosphingolipid biosynthetic process] which results in decreased abundance of globotriaosylceramide, in Astrocytes, Cell Line, Tumor (PMID 14662772)
- [Ketoconazole results in decreased glycosphingolipid biosynthetic process] which results in decreased abundance of globotriaosylceramide, in B-Lymphocytes, Cell Line, Tumor (PMID 14662772)
- [Ketoconazole results in decreased glycosphingolipid biosynthetic process] which results in decreased abundance of globotriaosylceramide, in Ovary, Cell Line, Tumor (PMID 14662772)
- [Ketoconazole results in decreased glycosphingolipid biosynthetic process] which results in decreased abundance of globotriaosylceramide, in Urinary Bladder, Cell Line, Tumor (PMID 14662772)
